Relations of Homo sapiens GAPDHS in Recon X, through Pathway Commons
Pathway Commons derived these pairs by rule from the database's reactions. Any PMIDs belong to those reactions, and may not test the pair.

GAPDHS catalyses a step that follows the step catalysed by ALDOB [PMID 183598, 2469152, 2793178, 3170585, 3355497, 6696436 and 8 more]; ALDOC [PMID 183598, 2793178, 3170585, 3355497, 4982047, 6696436 and 8 more]; BPGM [PMID 10714828, 15949708, 17052986]; MIA3 [PMID 10714828]; PGAM1 [PMID 10714828, 15949708, 17052986]; PGK1 [PMID 10714828, 18463139, 21269272]; PGK2 [PMID 3453121, 10714828, 21269272]; TALDO1 [PMID 10714828]; TKT [PMID 183598, 2793178, 3170585, 7144574, 8419340, 9357955 and 4 more]; TKTL2 [PMID 10714828, 21269272].
GAPDHS catalyses a step that precedes the step catalysed by ACYP1 [PMID 3039264, 7796909, 10714828]; ACYP2 [PMID 3039264, 7796909, 10714828]; ALDOB [PMID 2469152, 6765112, 10714828, 12626877, 21269272]; ALDOC [PMID 4982047, 6765112, 10714828, 12626877, 21269272]; BPGM [PMID 183598, 2793178, 3170585, 4555506, 5687724, 7144574 and 7 more]; MIA3 [PMID 10714828]; PGAM1 [PMID 2543188, 10714828, 15949708, 17052986, 21269272]; PGK1 [PMID 183598, 1278465, 2793178, 3170585, 3453121, 5009693 and 8 more]; PGK2 [PMID 183598, 1278465, 2793178, 3170585, 3453121, 5009693 and 7 more]; RWDD2A [PMID 3039264, 7796909, 10714828]; TALDO1 [PMID 10714828, 11283793, 21269272]; TKT [PMID 10714828]; TKTL2 [PMID 10714828].
GAPDHS controls consumption of 3-phosphonato-D-glyceroyl phosphate(4-) [PMID 10714828, 21269272]; glyceraldehyde 3-phosphate(2-) [PMID 10714828].
GAPDHS controls production of 3-phosphonato-D-glyceroyl phosphate(4-) [PMID 183598, 2793178, 3170585, 7144574, 10714828, 18910716 and 2 more]; glyceraldehyde 3-phosphate(2-) [PMID 10714828].